(S)-allantoin degradation in Shigella flexneri

Class: Nitrogen metabolism

Member: Ureidoglycolate lyase, gene allA (SF0444), UniProt P63487, EC 4.3.2.3
  (S)-ureidoglycolate = urea + glyoxylate [RHEA:11304]
  Cofactors: Ni(2+)
  Function: Catalyzes the catabolism of the allantoin degradation intermediate (S)-ureidoglycolate, generating urea and glyoxylate. Involved in the anaerobic utilization of allantoin as sole nitrogen source. Reinforces the induction of genes involved in the degradation of allantoin and glyoxylate by producing glyoxylate.
  Evidence for the pathway: by sequence model
